Regulon: FruR regulon
Organism: Lactobacillus delbrueckii subsp. bulgaricus ATCC BAA-365
Source: RegPrecise 3
Regulator type: Transcription factor
Regulation mode: repressor
Size: 3 genes in 1 operons
Method: comparative genomics reconstruction; positions are relative to the first gene's start codon
Biological process: Fructose utilization
Effector: Fructose-6-phosphate
Regulator family: DeoR
Regulator locus tag: LBUL_1889
Regulog: FruR - Lactobacillaceae

Regulated operons:
Operon fruR-fruB-fruA
  Site: TGACGGAAAATGATTGCTTT at -189 (score 4.6)
  fruR (LBUL_1889): Fructose utilization transcriptional regulator FruR, DeoR family
  fruB (LBUL_1888): 1-phosphofructokinase (EC 2.7.1.56)
  fruA (LBUL_1887): Fructose-specific PTS, EIIABC component (EC 2.7.1.69)
